Caption: Genomic reconstruction of potential pathways for CoII transport and assimilation in G. sulfurreducens. The genes (A) and model (B) show transmembrane ECF importers (in blue) as well as two CDF proteins for transmembrane export and four RND systems for exporting periplasmic metal across the outer membrane (gold color). Panel (B) also shows generic outer membrane porins (in gray) for the simple diffusion of metal cations. The genome of G. sulfurreducens also encodes for Cbi (letter designation), Cob (full name) and other enzymes needed for the anaerobic synthesis of cobamide (pink arrows). The pathway starts with the incorporation by the cobaltochelatase CbiX of the metal into Factor II, which is synthesized from heme intermediates such as uroporphyrinogen-III. The genome encodes Cbi proteins that convert the CoII-Factor II into cob(II)yrinic acid diamide, except for CbiJ (in gray) whose role in the pathway is yet to be experimentally validated. Cob (full name) and Cbi (only letters) proteins and other enzymes complete the synthesis of a cobamide with a 5-OHBza lower ligand (formula in C).
Paper: Cobalt Resistance via Detoxification and Mineralization in the Iron-Reducing Bacterium Geobacter sulfurreducens. Hunter Dulay, et al. Front Microbiol. 2020;11:600463. PMC7726332, F2
Pathway figure: Genomic reconstruction of potential pathways for CoII transport and assimilation in G
